MNXR115676: 5-aminoimidazole-4-carboxamide ribonucleotide transformylase

Reaction: 5-amino-1-(5-phospho-beta-D-ribosyl)imidazole-4-carboxamide (MNXM1103365) + an N10-formyltetrahydrofolate (MNXM8615) = 5-formamido-1-(5-phospho-D-ribosyl)imidazole-4-carboxamide (MNXM1104518) + a tetrahydrofolate (MNXM13027)
Not balanced or not checked.
Compounds:
- 5-amino-1-(5-phospho-beta-D-ribosyl)imidazole-4-carboxamide (MNXM1103365; chebi:58475), C9H13N4O8P, charge -2, SMILES NC(=O)C1=C(N)N([C@@H]2O[C@H](COP(=O)([O-])[O-])[C@@H](O)[C@H]2O)C=N1
- an N10-formyltetrahydrofolate (MNXM8615; metacycM:FORMYL-THF-GLU-N), C20H21N7O6*, charge -1, SMILES [*]C(=O)CC[C@H](NC(=O)C1=CC=C(N(C=O)C[C@H]2CNC3=C(N2)C(=O)NC(N)=N3)C=C1)C(=O)[O-]
- 5-formamido-1-(5-phospho-D-ribosyl)imidazole-4-carboxamide (MNXM1104518; chebi:58467), C10H13N4O9P, charge -2, SMILES NC(=O)C1=C(NC=O)N([C@@H]2O[C@H](COP(=O)([O-])[O-])[C@@H](O)[C@H]2O)C=N1
- a tetrahydrofolate (MNXM13027; metacycM:THF-GLU-N), C19H21N7O5*, charge -1, SMILES [*]C(=O)CC[C@H](NC(=O)C1=CC=C(NC[C@H]2CNC3=C(N2)C(=O)NC(N)=N3)C=C1)C(=O)[O-]
EC numbers: 2.1.2.3 (phosphoribosylaminoimidazolecarboxamide formyltransferase)

The same reaction in each source database:
- MetaCyc AICARTRANSFORM-RXN (5-aminoimidazole-4-carboxamide ribonucleotide transformylase): an N10-formyltetrahydrofolate + 5-amino-1-(5-phospho-D-ribosyl)imidazole-4-carboxamide <=> a tetrahydrofolate + 5-formamido-1-(5-phospho-D-ribosyl)-imidazole-4-carboxamide
- ModelSEED rxn44635 (5-aminoimidazole-4-carboxamide ribonucleotide transformylase): AICAR + FORMYL-THF-GLU-N = FAICAR + THF-GLU-N
